Ortholog: epithelial membrane protein 3
KEGG ortholog K26257
Symbol: EMP3

## Pathways
  TGF-beta signaling pathway (map04350)

## Genes in model organisms
  Homo sapiens (human): EMP3
  Mus musculus (house mouse): Emp3
  Rattus norvegicus (rat): Emp3
  Danio rerio (zebrafish): emp3b, emp3a

## References
  Taylor V and Suter U. Epithelial membrane protein-2 and epithelial membrane protein-3: two novel members of the peripheral myelin protein 22 gene family. Gene 175:115-20 (1996) PMID:8917086
